Zinc finger protein 33B (gene ZNF33B, UniProt Q06732, HMDBP10924, locus 10q11.2); also called Zinc finger protein 11B, Zinc finger protein KOX2

Organism: Homo sapiens
Location: Nucleus (Potential)
General function: Involved in nucleic acid binding
Specific function: May be involved in transcriptional regulation
Domains: KRAB; (PF01352), zf-C2H2 (PF00096)

Associated metabolites:
Zinc

Gene Ontology:
Component: intracellular; cell part
Function: cation binding; nucleic acid binding; zinc ion binding; transition metal ion binding; binding; metal ion binding; ion binding
Process: regulation of macromolecule metabolic process; regulation of gene expression; regulation of transcription; regulation of transcription, dna-dependent; regulation of metabolic process; regulation of biological process; biological regulation

References:
PMID 15489334, PMID 15164054, PMID 2288909, PMID 12566394, PMID 8464732